Amph (MGI:MGI:103574)
Organism: Mus musculus
Type: Gene Ontology causal activity model

Annotated activities:
- Amph acts causally upstream of or within learning [mutant phenotype: PMID 11879655]
- Amph acts causally upstream of or within synaptic vesicle endocytosis [mutant phenotype: PMID 11879655]
- Amph has protein binding; input Synj1 [physical interaction: PMID 18093523]
- Amph has protein binding; input Sh3glb1 [physical interaction: PMID 12456676]
Other statements:
- Amph (located in synaptic vesicle) [direct assay: PMID 11879655]